MNXR156030: Divinylprotochlorophyllide oxidoreductase (light-dependent)

Reaction: Divinylprotochlorophyllide a (MNXM147096) + hnu (MNXM517) + NADPH (MNXM738702) = NADP(+) (MNXM5) + Divinyl chlorophyllide a (MNXM726240)
Not balanced or not checked.

The same reaction in each source database:
- BiGG DVPCHLDOR_h (Divinylprotochlorophyllide oxidoreductase (light-dependent)): Divinyl chlorophyllide a + Nicotinamide adenine dinucleotide phosphate = Divinylprotochlorophyllide a + H+ + Nicotinamide adenine dinucleotide phosphate - reduced + Light
